CMP-3-deoxy-D-manno-octulosonate biosynthesis in Methylorubrum extorquens (strain PA1) (Methylobacterium extorquens)

Class: Nucleotide-sugar biosynthesis

Sub-pathway: CMP-3-deoxy-D-manno-octulosonate from 3-deoxy-D-manno-octulosonate and CTP
Step 1 of 1: 3-deoxy-manno-octulosonate cytidylyltransferase, gene kdsB (Mext_0340), UniProt A9VZK8, EC 2.7.7.38
  3-deoxy-alpha-D-manno-oct-2-ulosonate + CTP = CMP-3-deoxy-beta-D-manno-octulosonate + diphosphate [RHEA:23448]
  Location: Cytoplasm
  Function: Activates KDO (a required 8-carbon sugar) for incorporation into bacterial lipopolysaccharide in Gram-negative bacteria.
  Evidence for the pathway: by sequence model
